Regulon: LldR regulon
Species: Delftia acidovorans SPH-1
Database: RegPrecise 3
Biological process: Lactate utilization
Effector: L-lactate
Regulator family: GntR/Others
Regulator locus tag: Daci_3345
Regulog: LldR - Comamonadaceae
Regulator type: Transcription factor
Regulation mode: repressor
Size: 4 genes in 1 operons
Method: comparative genomics reconstruction; positions are relative to the first gene's start codon

Regulated operons:
Operon lldP-lldR-lldD-dld
  Sites: AATTGGTCTGACCAATA at -309 (score 6); AATTGGTTGGACCAATT at -183 (score 5.9)
  lldP (Daci_3344): L-lactate permease
  lldR (Daci_3345): Lactate-responsive regulator LldR in Enterobacteria, GntR family
  lldD (Daci_3346): L-lactate dehydrogenase (EC 1.1.2.3)
  dld (Daci_3347): D-lactate dehydrogenase
